Organism: Photobacterium profundum SS9
Source: RegPrecise 3
Regulator type: Transcription factor
Regulation mode: repressor
Size: 5 genes in 2 operons
Method: comparative genomics reconstruction; positions are relative to the first gene's start codon

Regulated operons:
- nrdD-nrdG. Sites: ACACCACATGTTGTAT at -82 (score 4.7); AGCCTATATTTTGTGT at -51 (score 4.8). Genes: nrdD (PBPRB0442): Ribonucleotide reductase of class III (anaerobic), large subunit (EC 1.17.4.2); nrdG (PBPRB0443): Ribonucleotide reductase of class III (anaerobic), activating protein (EC 1.97.1.4).
- nrdA-nrdB-yfaE. Sites: CATCACTATCTTGTAA at -151 (score 4); CCCCAATATGTAGTGT at -119 (score 5.5). Genes: nrdA (PBPRA2459): Ribonucleotide reductase of class Ia (aerobic), alpha subunit (EC 1.17.4.1); nrdB (PBPRA2460): Ribonucleotide reductase of class Ia (aerobic), beta subunit (EC 1.17.4.1); yfaE (PBPRA2461): Ferredoxin.

Regulon: NrdR regulon
Biological process: Deoxyribonucleotide biosynthesis
Effector: Deoxyribonucleotides
Regulator family: NrdR
Regulator locus tag: PBPRA0796
Regulog: NrdR - Vibrionales
